Usp17lb (MGI:MGI:3051498)
Organism: Mus musculus
Type: Gene Ontology causal activity model

Annotated activities:
- Usp17lb has cysteine-type deubiquitinase activity [direct assay: PMID 14583620]
- Usp17lb acts causally upstream of or within protein deubiquitination [direct assay: PMID 14583620]